SRM (Homo sapiens): relations recorded in Recon X
The pairs below are inferred automatically from reactions and complexes. Any citations are for those, not for the pair itself.

SRM catalyses a step that follows the step catalysed by AMD1 [PMID 2069720, 2460457, 8343131, 10029540, 11583147]; ODC1 [PMID 2069720, 2317811, 2318872, 2730590, 8343131, 10623504].
SRM catalyses a step that precedes the step catalysed by AOC3 [PMID 2069720, 7040832, 8343131, 10047787]; MTAP [PMID 2069720, 2543672, 2730590, 3091600, 6785752, 8343131 and 3 more]; SMS [PMID 2069720, 2730590, 7546290, 8343131].
SRM controls consumption of 1,4-butanediammonium [PMID 2069720, 2730590, 8343131]; S-adenosylmethioninaminium [PMID 2069720, 2730590, 8343131].
SRM controls production of 5'-S-methyl-5'-thioadenosine [PMID 2069720, 2730590, 8343131]; spermidine(3+) [PMID 2069720, 2730590, 8343131].